Pathway figure: Integrated microRNA and mRNA Transcriptome Sequencing Reveals the Potential Roles of miRNAs in Stage I Endometrioid Endometrial Carcinoma
Paper: Integrated microRNA and mRNA Transcriptome Sequencing Reveals the Potential Roles of miRNAs in Stage I Endometrioid Endometrial Carcinoma. Hanzhen Xiong, et al. PLoS One. 2014;9(10):e110163. PMC4201519, F2
Text mining of the figure suggests these Homo sapiens genes: RAD21, SMAD4, E2F4, GSK3B, MDM2, SKP2, BUB3, CDC20, BUB1, PCNA, CDC25A, CDK6, CDK4, CDK7, CDK2, CSTA, CDK1, MYT1, CDC6, E2F1, MIR99A, CDC7, DBF4, ORC1

Caption: Protein symbols were marked according to gene expression pattern. Those with red frames are up regulated while those with blue frames are down regulated in endometrioid endometrial carcinoma tissues. Similarly, miRNAs with blue background were down regulated while the miRNA with red ground were up regulated in endometrioid endometrial carcinoma tissues.
